# FucR regulon

Organism: Streptococcus pneumoniae TIGR4
Source: RegPrecise 3
Regulator type: Transcription factor
Regulation mode: repressor
Size: 12 genes in 2 operons
Method: comparative genomics reconstruction; positions are relative to the first gene's start codon

Regulated operons:
- fucR. Site: ACTTGAATAATGTTCAAAT at -102 (score 6.8). Genes: fucR (SP_2168): L-fucose utilization transcriptional regulator FucR, DeoR family.
- fucK-fucA-fucU-fucV-fucW-fucX-fucY-fucO-fucL-fucI-fucD. Site: ATTTGAACATTATTCAAGT at -92 (score 6.8). Genes: fucK (SP_2167): L-fuculokinase (EC 2.7.1.51); fucA (SP_2166): L-fuculose phosphate aldolase (EC 4.1.2.17); fucU (SP_2165): L-fucose mutarotase (EC 5.1.3.n2); fucV (SP_2164): L-fucose-specific phosphotransferase system, EIIA component; fucW (SP_2163): L-fucose-specific phosphotransferase system, EIIB component; fucX (SP_2162): L-fucose-specific phosphotransferase system, EIIC component; fucY (SP_2161): L-fucose-specific phosphotransferase system, EIID component; fucO (SP_2160): Alpha-L-fucosidase; fucL (SP_2159): Fucolectin-related protein; fucI (SP_2158): L-fucose isomerase (EC 5.3.1.25); fucD (SP_2157): Lactaldehyde dehydrogenase involved in fucose utilization (EC 1.2.1.22).

Biological process: Fucose utilization
Effector: L-fuculose-1-phosphate
Regulator family: DeoR
Regulator locus tag: SP_2168
Regulog: FucR - Streptococcaceae
